Methylprednisolone
Oryctolagus cuniculus, Comparative Toxicogenomics Database, MeSH D008775

Interactions in context:
- [Cyclosporine co-treated with Methylprednisolone] results in increased expression of PRL protein (PMID 11924803)
